Regulon: GT-1 regulon
Species: Arabidopsis thaliana
Database: AGRIS AtRegNet
Regulator gene: AT1G13450, Homeodomain-like superfamily protein

Targets (1):
- CYP98A3 (AT2G40890), cytochrome P450, family 98, subfamily A, polypeptide 3: direct, PMID 25533953
